Pathway: fatty acid biosynthesis
Organism: Thermosynechococcus vestitus (strain NIES-2133 / IAM M-273 / BP-1)

Class: Lipid metabolism

Member: Acyl carrier protein, gene acpP (tsl1872), UniProt Q8DHS3
  Location: Cytoplasm
  Function: Carrier of the growing fatty acid chain in fatty acid biosynthesis.
  Evidence for the pathway: by sequence model
Member: Beta-ketoacyl-[acyl-carrier-protein] synthase III, gene fabH (tlr0845), UniProt Q8DKL4, EC 2.3.1.180
  malonyl-[ACP] + acetyl-CoA + H(+) = 3-oxobutanoyl-[ACP] + CO2 + CoA [RHEA:12080]
  Location: Cytoplasm
  Evidence for the pathway: by sequence model
